rubitecan
Homo sapiens, Comparative Toxicogenomics Database, MeSH C079905

Rubitecan results in increased expression of protein:
- AIFM1, BAX, CASP3, CASP8, CASP9, CDKN1A, CDKN1B, TP53 (PMID 21695227)

Rubitecan results in decreased expression of protein:
- BCL2, CCND1, CCNE1 (PMID 21695227)

Rubitecan results in increased expression of mRNA:
- ABCC2 (PMID 15342794)

Interactions in context:
- [rubitecan co-treated with Phosphatidylcholines] results in increased expression of AIFM1 protein (PMID 21695227)
- rubitecan binds to and results in decreased activity of AR protein (PMID 25752796)
- [rubitecan co-treated with Phosphatidylcholines] results in increased expression of BAX protein (PMID 21695227)
- [rubitecan co-treated with Phosphatidylcholines] results in decreased expression of BCL2 protein (PMID 21695227)
- [rubitecan co-treated with Phosphatidylcholines] results in increased expression of CASP3 protein (PMID 21695227)
- [rubitecan co-treated with Phosphatidylcholines] results in increased expression of CASP8 protein (PMID 21695227)
- [rubitecan co-treated with Phosphatidylcholines] results in increased expression of CASP9 protein (PMID 21695227)
- [rubitecan co-treated with Phosphatidylcholines] results in decreased expression of CCND1 protein (PMID 21695227)
- Phosphatidylcholines promotes the reaction [rubitecan results in decreased expression of CCNE1 protein] (PMID 21695227)
- [rubitecan co-treated with Phosphatidylcholines] results in decreased expression of CDK2 protein (PMID 21695227)
- [rubitecan co-treated with Phosphatidylcholines] results in increased expression of CDKN1A protein (PMID 21695227)
- [rubitecan co-treated with Phosphatidylcholines] results in increased expression of CDKN1B protein (PMID 21695227)
- rubitecan binds to and results in decreased activity of ESR1 protein (PMID 25752796)
- rubitecan binds to and results in decreased activity of ESR2 protein (PMID 25752796)
- rubitecan binds to and results in decreased activity of PGR protein (PMID 25752796)
- Phosphatidylcholines inhibits the reaction [rubitecan results in increased expression of TP53 protein] (PMID 21695227)

Effects on cell and tissue processes:
- rubitecan results in increased apoptotic process, in Lung, Cell Line, Tumor (PMID 24549232)
- olomoucine promotes the reaction [rubitecan affects cell population proliferation], in Lung, Cell Line, Tumor (PMID 24549232)
- Roscovitine promotes the reaction [rubitecan affects cell population proliferation], in Lung, Cell Line, Tumor (PMID 24549232)
- rubitecan affects cell population proliferation, in Lung, Cell Line, Tumor (PMID 24549232)
- rubitecan results in increased negative regulation of mitotic cell cycle, in Lung, Cell Line, Tumor (PMID 24549232)
